Caption: UPR and ER stress in muscle health. Sarcoplasmic reticulum (SR) controls protein quality and calcium homeostasis in muscle cells. SR protein misfolding causes ER stress and UPR activation under stress conditions like oxidative stress or inflammation. The UPR functions through three pathways: PERK (reduces protein synthesis), IRE1α (enhances chaperone expression and ER degradation), and ATF6 (induces inflammatory and apoptotic responses). While initially protective, prolonged UPR activation causes muscle dysfunction, atrophy, and weakness. This figure provides a schematic summary of the canonical UPR pathways as they relate to skeletal muscle pathology, based on the literature reviewed herein
Paper: Targeting ER stress in skeletal muscle through physical activity: a strategy for combating neurodegeneration-associated muscle decline. Zhanguo Su, et al. Front Mol Neurosci. 2025;18(NA). PMC12582937, F1
Pathway figure: UPR and ER stress in muscle health
